# ADM (gene ADM, UniProt P35318, HMDBP02753, locus 11p15.4); also called AM, Adrenomedullin, PAMP, ProAM N-terminal 20 peptide, ProAM-N20, Proadrenomedullin N-20 terminal peptide

Organism: Homo sapiens
Type: enzyme
Location: Secreted
General function: Involved in hormone activity
Specific function: AM and PAMP are potent hypotensive and vasodilatator agents. Numerous actions have been reported most related to the physiologic control of fluid and electrolyte homeostasis. In the kidney, am is diuretic and natriuretic, and both am and pamp inhibit aldosterone secretion by direct adrenal actions. In pituitary gland, both peptides at physiologically relevant doses inhibit basal ACTH secretion. Both peptides appear to act in brain and pituitary gland to facilitate the loss of plasma volume, actions which complement their hypotensive effects in blood vessels
Domains: Calc_CGRP_IAPP (PF00214)

## Associated metabolites
Aldosterone

## Gene Ontology
Component: extracellular region
Function: hormone activity; protein binding; receptor binding; binding

## References
PMID 14702039, PMID 15489334, PMID 7688224, PMID 8074714, PMID 8387282, PMID 9578982, PMID 10588445